Organism: Trimeresurus stejnegeri
EC: 3.1.1.4
Specific function: Snake venom phospholipase A2 (PLA2) that shows a moderate inhibition of ADP-induced human platelet aggregation when tested on platelet rich plasma. Exhibits high hydrolytic activities and prefers the anionic micelles (dPPC with deoxycholate) to the zwitterionic micelles (dPPC with Triton X-100). PLA2 catalyzes the calcium-dependent hydrolysis of the 2-acyl groups in 3-sn-phosphoglycerides.
Domains: Phospholip_A2_1 (PF00068)

Associated metabolites
Triton X-100

Gene Ontology
Biological process: phospholipid metabolic process; lipid catabolic process; arachidonic acid secretion
Cellular component: extracellular region
Molecular function: calcium ion binding; phospholipase A2 activity; toxin activity; phospholipase A2 activity (consuming 1,2-dipalmitoylphosphatidylcholine); phospholipase A2 activity consuming 1,2-dioleoylphosphatidylethanolamine)

References
PMID 12959640

Protein: Acidic phospholipase A2 Ts-A6 (UniProt Q6H3C8, HMDBP14597); also called svPLA2, CTs-A6, Phosphatidylcholine 2-acylhydrolase